EC 1.1.1.183: geraniol dehydrogenase (NADP(+))

Reaction catalysed:
- (2E)-geraniol + NADP(+) = (2E)-geranial + NADPH + H(+)
Comments:
- Also acts, more slowly on farnesol but not on nerol.
- The enzyme produces a mixture known as citral, which includes geranial and neral.
- It is still not known whether neral is produced directly by the enzyme, or by isomerization of geranial.
Class: Oxidoreductases (EC 1.-.-.-) > Acting on the CH-OH group of donors (EC 1.1.-.-) > With NAD(+) or NADP(+) as acceptor (EC 1.1.1.-)
Rhea reactions: (2E)-geraniol + NADP(+) = (2E)-geranial + NADPH + H(+) (RHEA:14521)
Cofactors recorded on its proteins: Zn(2+) (1)

Swiss-Prot proteins (1 in 1 organisms):
- Ocimum basilicum (Sweet basil): GEDH1 (Q2KNL6)
